di-n-pentyl phthalate
Mus musculus, Comparative Toxicogenomics Database, MeSH C034171

Interactions in context:
- di-n-pentyl phthalate inhibits the reaction [Vitamin A results in increased expression of HOXA1 mRNA] (PMID 23696197, 27532513)
- di-n-pentyl phthalate binds to and results in increased activity of NR1I2 protein (PMID 33049310)
- di-n-pentyl phthalate binds to and results in increased activity of PPARG protein (PMID 33049310)
